AB hydrolase superfamily, ABHD17
Organism: Homo sapiens
Source: UniProt family, family

Members (3):
ABHD17A, ABHD17B, ABHD17C